A KEGG ortholog group

The ortholog described above: acidic protein MsyB
KEGG ortholog K12147
Symbol: msyB

Genes in model organisms
  Escherichia coli K-12 MG1655: msyB
